CTP biosynthesis via de novo pathway in Rhizobium johnstonii (strain DSM 114642 / LMG 32736 / 3841) (Rhizobium leguminosarum bv. viciae)

Class: Pyrimidine metabolism

Sub-pathway: UDP from UMP (UMPK route)
Step 1 of 1: Uridylate kinase, gene pyrH (RL2223), UniProt Q1MH52, EC 2.7.4.22
  UMP + ATP = UDP + ADP [RHEA:24400]
  Regulation: Allosterically activated by GTP. Inhibited by UTP.
  Location: Cytoplasm
  Function: Catalyzes the reversible phosphorylation of UMP to UDP.
  Evidence for the pathway: by sequence model

Sub-pathway: CTP from UDP
Step 2 of 2: CTP synthase, gene pyrG (RL2511), UniProt Q1MGC4, EC 6.3.4.2
  UTP + L-glutamine + ATP + H2O = CTP + L-glutamate + ADP + phosphate + 2 H(+) [RHEA:26426]
  L-glutamine + H2O = L-glutamate + NH4(+) [RHEA:15889]
  UTP + NH4(+) + ATP = CTP + ADP + phosphate + 2 H(+) [RHEA:16597]
  Regulation: Allosterically activated by GTP, when glutamine is the substrate; GTP has no effect on the reaction when ammonia is the substrate. The allosteric effector GTP functions by stabilizing the protein conformation that binds the tetrahedral intermediate(s) formed during glutamine hydrolysis. Inhibited by the product CTP, via allosteric rather than competitive inhibition.
  Function: Catalyzes the ATP-dependent amination of UTP to CTP with either L-glutamine or ammonia as the source of nitrogen. Regulates intracellular CTP levels through interactions with the four ribonucleotide triphosphates.
  Evidence for the pathway: by sequence model
